PINK1: innate immunity interactions
Curated in InnateDB. Organism: Homo sapiens.

BECN1 interacts with PINK1 (physical association). two hybrid, PMID 20057503; pull down, epithelial cell, cervical cancer cell line, PMID 20057503; anti tag coimmunoprecipitation, epithelial cell, cervical cancer cell line, PMID 20057503; coimmunoprecipitation, epithelial cell, neuroblastoma cell line, PMID 20057503; fluorescent resonance energy transfer, epithelial cell, cervical cancer cell line, PMID 20057503
PINK1 interacts with PARK2 (physical association). anti bait coimmunoprecipitation, epithelial cell, neuroblastoma cell line, PMID 20966070; affinity chromatography technology, PMID 19358826; affinity chromatography technology, PMID 20798600; affinity chromatography technology, PMID 19229105; affinity chromatography technology, PMID 19880420; affinity chromatography technology, PMID 19167501; pull down, PMID 23933751; anti bait coimmunoprecipitation, PMID 24357652; anti tag coimmunoprecipitation, PMID 24357652; affinity chromatography technology, PMID 23670163